Relations of Homo sapiens CYC1 in Comparative Toxicogenomics Database, through Pathway Commons
Gene-to-gene relations here were derived automatically, often by joining two papers through a shared chemical. They need not mean that one gene acts on the other.

CYC1 has its expression controlled by TP53 [PMID 15016801].
CYC1 has its state changed by ADIPOQ [PMID 19081562, 27156127]; AKR1C3 [PMID 19010312, 20036328, 27156127]; AQP7 [PMID 11972053, 32406909]; AQP9 [PMID 11972053, 19341753, 32406909]; AS3MT [PMID 28537708, 32406909]; BMP15 [PMID 22366471, 27156127]; BMP2 [PMID 23313114, 27156127]; CGA [PMID 19501113, 20378682, 22451503, 27156127]; CGB3 [PMID 8263139, 18191855, 19368227, 20130263, 22429990, 22461451 and 2 more]; CGB5 [PMID 8263139, 18191855, 19368227, 20130263, 22429990, 22461451 and 2 more]; CGB8 [PMID 8263139, 18191855, 19368227, 20130263, 22429990, 22461451 and 2 more]; COMT [PMID 15288375, 27156127]; CTSL [PMID 23968587, 32406909]; CYP19A1 [PMID 9435150, 16024248, 16030167, 16054388, 16569475, 21259292 and 4 more]; CYP1A1 [PMID 27156127, 31374317]; CYP2C19 [PMID 9714305, 27156127]; ESR1 [PMID 16061840, 27156127]; ESRRA [PMID 20351196, 27156127]; FGF8 [PMID 27156127]; FGF9 [PMID 22798350, 27156127]; FSHB [PMID 8263139, 17028438, 18535249, 19081562, 19501113, 22067323 and 12 more]; GDF9 [PMID 22366471, 27156127]; GSTO1 [PMID 16930657, 32406909]; HSD17B1 [PMID 16054388, 18855374, 27156127]; HSD17B12 [PMID 16166196, 17280614, 17641292, 27156127].
CYC1 has its state changed by HSD17B2 [PMID 16054388, 27156127]; HSD17B4 [PMID 16054388, 27156127]; HSD17B7 [PMID 16054388, 27156127]; IGF1 [PMID 17656051, 19081562, 21239528, 21315524, 22798350, 23152920 and 2 more]; IGF2 [PMID 24055520, 27156127]; LHB [PMID 8263139, 19394185, 23433069, 27156127]; NAMPT [PMID 23315983, 27156127]; PNP [PMID 12928150, 19248796, 32406909]; PRL [PMID 2943108, 12650681, 27156127]; SLCO1B1 [PMID 16479312, 32406909]; SULT1E1 [PMID 27156127]; TGFB1 [PMID 18635743, 27156127]; TNF [PMID 16030167, 27156127].
CYC1 is affected by 17beta-estradiol [PMID 27156127]; 4,4'-sulfonyldiphenol [PMID 31945527, 34186270]; 5-fluorouracil; Arsenic [PMID 25304211]; Arsenic Trioxide [PMID 22521957]; Bisphenol B [PMID 34186270]; Delta(9)-tetrahydrocannabinol [PMID 29691375]; aflatoxin B1 [PMID 19770486, 27153756]; all-trans-retinoic acid [PMID 23724009]; arsenite(3-) [PMID 32406909]; azoxystrobin [PMID 33512557]; benzo[a]pyrene [PMID 27901495]; bisphenol A [PMID 21786754, 30903817, 37567409, 38021376]; bisphenol F [PMID 34186270]; cadmium atom [PMID 35301059]; caffeine [PMID 11793227]; cannabidiol [PMID 30096889]; cobalt dichloride [PMID 19320972]; cocaine [PMID 12629581]; copper(II) sulfate [PMID 19549813]; cyclosporin A [PMID 20106945, 25562108]; deoxynivalenol [PMID 33890134]; doxorubicin [PMID 16001973, 29803840]; guggulsterone [PMID 17475222]; ivermectin [PMID 32959892].
CYC1 is affected by ouabain [PMID 18247327]; ozone [PMID 23033980]; paracetamol [PMID 11793227, 25704631, 26690555, 31059760]; rotenone [PMID 23186747, 33512557]; sarin [PMID 19522546]; thioacetamide [PMID 11793227].
CYC1 is in a complex with ESR1; G3BP1.